# Uroporphyrinogen I
KEGG compound C05766

Properties
- Formula: C40H44N4O16
- Exact mass: 836.2752
- Mol weight: 836.79

Reactions
- Hydroxymethylbilane <=> Uroporphyrinogen I + H2O (R03166)
- Uroporphyrinogen I + Reduced acceptor <=> Uroporphyrin I + Acceptor + 6 H+ (R04971)
- Uroporphyrinogen I <=> Coproporphyrinogen I + 4 CO2 (R04972, EC 4.1.1.37)

Pathways
- Porphyrin metabolism (map00860)
- Metabolic pathways (map01100)
- Biosynthesis of secondary metabolites (map01110)

Cross-references
- PubChem: 8061
- ChEBI: 28766
- J-GLOBAL: J39.042I
